Reaction: formate:coenzyme-F420 oxidoreductase
KEGG reaction R10797

Equation
Formate + Coenzyme F420 <=> CO2 + Reduced coenzyme F420

Compounds
  CO2 (C00011, CO2)
  Formate (C00058, CH2O2)
  Coenzyme F420 (C00876, C29H36N5O18P)
  Reduced coenzyme F420 (C01080, C29H38N5O18P)

Substrate-product pairs
  Coenzyme F420 / Reduced coenzyme F420 (RC02628)
  CO2 / Formate (RC02796)

Pathways
  Methane metabolism (map00680)
  Metabolic pathways (map01100)
  Microbial metabolism in diverse environments (map01120)
  Carbon metabolism (map01200)

Enzymes
  formate dehydrogenase (coenzyme F420) (EC 1.17.98.3)

Orthologs
  formate dehydrogenase (coenzyme F420) beta subunit (fdhB, K00125)
  formate dehydrogenase (coenzyme F420) alpha subunit (fdhA, K22516)

Cross-references
  RHEA: 42767
